net1 (ZFIN:ZDB-GENE-041121-18)
Organism: Danio rerio
Type: Gene Ontology causal activity model

Annotated activities:
- net1 acts causally upstream of or within mesendoderm development [mutant phenotype: PMID 28778986]
- net1 acts causally upstream of or within dorsal/ventral axis specification [mutant phenotype: PMID 27910850]
- net1 acts causally upstream of or within regulation of nodal signaling pathway [mutant phenotype: PMID 28778986]
- net1 has protein binding; input smad2 [physical interaction: PMID 28778986]
- net1 has protein binding; input pak1 [physical interaction: PMID 27910850]